MNXR103831: RE3225

Reaction: (11Z)-eicosenoyl-CoA (MNXM1103876) + malonyl-CoA (MNXM1106093) + H(+) (MNXM1) = CO2 (MNXM13) + 3-oxo-(13Z)-docosenoyl-CoA (MNXM145938) + CoA (MNXM727276)
Mass and charge balanced.
Compounds:
- (11Z)-eicosenoyl-CoA (MNXM1103876; chebi:74069), C41H68N7O17P3S, charge -4, SMILES CCCCCCCC/C=C\CCCCCCCCCC(=O)SCCNC(=O)CCNC(=O)[C@H](O)C(C)(C)COP(=O)([O-])OP(=O)([O-])OC[C@H]1O[C@@H](N2C=NC3=C2N=CN=C3N)[C@H](O)[C@@H]1OP(=O)([O-])[O-]
- malonyl-CoA (MNXM1106093; chebi:57384), C24H33N7O19P3S, charge -5, SMILES CC(C)(COP(=O)([O-])OP(=O)([O-])OC[C@H]1O[C@@H](N2C=NC3=C2N=CN=C3N)[C@H](O)[C@@H]1OP(=O)([O-])[O-])[C@@H](O)C(=O)NCCC(=O)NCCSC(=O)CC(=O)[O-]
- H(+) (MNXM1; mnx:PROTON), H, charge 1, SMILES [H+]
- CO2 (MNXM13; chebi:16526), CO2, charge 0, SMILES O=C=O
- 3-oxo-(13Z)-docosenoyl-CoA (MNXM145938; chebi:74070), C43H70N7O18P3S, charge -4, SMILES CCCCCCCC/C=C\CCCCCCCCCC(=O)CC(=O)SCCNC(=O)CCNC(=O)[C@H](O)C(C)(C)COP(=O)([O-])OP(=O)([O-])OC[C@H]1O[C@@H](N2C=NC3=C2N=CN=C3N)[C@H](O)[C@@H]1OP(=O)([O-])[O-]
- CoA (MNXM727276; chebi:57287), C21H32N7O16P3S, charge -4, SMILES CC(C)(COP(=O)([O-])OP(=O)([O-])OC[C@H]1O[C@@H](N2C=NC3=C2N=CN=C3N)[C@H](O)[C@@H]1OP(=O)([O-])[O-])[C@@H](O)C(=O)NCCC(=O)NCCS
EC numbers: 2.3.1.199 (very-long-chain 3-oxoacyl-CoA synthase)

The same reaction in each source database:
- BiGG RE3225C (RE3225): CO2 CO2 + Coenzyme A + 3-oxo-13cis-docosenoyl-CoA = H+ + Malonyl CoA C24H33N7O19P3S + 11-cis-eicosenoyl-CoA
- BiGG RE3225R (RE3225): Coenzyme A + CO2 CO2 + 3-oxo-13cis-docosenoyl-CoA = H+ + 11-cis-eicosenoyl-CoA + Malonyl CoA C24H33N7O19P3S
- MetaCyc RXN-20379: malonyl-CoA + (11Z)-icosenoyl-CoA + H+ => (13Z)-3-oxodocos-13-enoyl-CoA + CO2 + coenzyme A
- Rhea 36527: (11Z)-eicosenoyl-CoA + malonyl-CoA + H(+) = 3-oxo-(13Z)-docosenoyl-CoA + CO2 + CoA
- VMH RE3225C: h + Malonyl-CoA + 11-cis-eicosenoyl-CoA => Carbon dioxide + Coenzyme A + 3-oxo-13cis-docosenoyl-CoA
- VMH RE3225R: h + Malonyl-CoA + 11-cis-eicosenoyl-CoA => Carbon dioxide + Coenzyme A + 3-oxo-13cis-docosenoyl-CoA
